MNXR95972: R group artificial flux (C16:1)

Reaction: FADH2 (MNXM1105762) [side 1] + (9Z)-hexadecenoyl-CoA (MNXM1364251) [side 2] = FAD (MNXM1364149) [side 1] + R group 1 Coenzyme A (MNXM162774) [side 2]
Not balanced or not checked. Transport between compartments.
Compounds:
- FADH2 (MNXM1105762; chebi:58307), C27H33N9O15P2, charge -2, SMILES CC1=CC2=C(C=C1C)N(C[C@H](O)[C@H](O)[C@H](O)COP(=O)([O-])OP(=O)([O-])OC[C@H]1O[C@@H](N3C=NC4=C3N=CN=C4N)[C@H](O)[C@@H]1O)C1=C(N2)C(=O)NC(=O)N1
- (9Z)-hexadecenoyl-CoA (MNXM1364251; chebi:61540), C37H60N7O17P3S, charge -4, SMILES CCCCCC/C=C\CCCCCCCC(=O)SCCNC(=O)CCNC(=O)[C@H](O)C(C)(C)COP(=O)([O-])OP(=O)([O-])OC[C@H]1O[C@@H](N2C=NC3=C2N=CN=C3N)[C@H](O)[C@@H]1OP(=O)([O-])[O-]
- FAD (MNXM1364149; chebi:57692), C27H33N9O15P2, charge 0, SMILES CC1=CC2=C(C=C1C)N(C[C@H](O)[C@H](O)[C@H](O)COP(=O)(O)OP(=O)(O)OC[C@H]1O[C@@H](N3C=NC4=C3N=CN=C4N)[C@H](O)[C@@H]1O)C1=NC(=O)NC(=O)C1=N2
- R group 1 Coenzyme A (MNXM162774; biggM:R1coa_cho)

The same reaction in each source database:
- BiGG ARTFR12_cho (R group artificial flux (C16:1)): Flavin adenine dinucleotide oxidized [mitochondrion] + R group 1 Coenzyme A [cytosol] = Hexadecenoyl-CoA (n-C16:1CoA) [cytosol] + Flavin adenine dinucleotide reduced [mitochondrion]
